Pathway figure: PI3K/Akt/mTOR signaling pathway
Paper: O-GlcNAcylation and Metabolic Reprograming in Cancer. Paweł Jóźwiak, et al. Front Endocrinol (Lausanne). 2014;5:145. PMC4158873, F3
Candidate Homo sapiens genes, from OCR of the figure and alias matching: PDK1, PTEN, TSC2, TSC1, RHEB, OGT, RICTOR, MTOR, EIF4E

Caption: PI3K/Akt/mTOR signaling pathway. mTORC1 is activated by receptor signaling through the PI3K/Akt pathway. mTORC2 is crucial factor in PI3K/Akt signaling, phosphorylating Akt on Ser473 to promote its maximal activation. mTOR regulates protein O-GlcNAcylation through affecting OGT stability. Several proteins of PI3K/Akt/mTOR pathway are modified by OGT, i.e., PI3K, PDK1, and Akt.
